Dibenzothiophene Degradation: biotransformation pathway (enviPath, EAWAG-BBD)

Dibenzothiophene (DBT) is representative of a group of sulfur-containing heterocyclic organic compounds. [http://www.ncbi.nlm.nih.gov/pubmed/3146950|Mormile and Atlas (1988)] examined the degradation of 3-hydroxy-2-formylbenzothiophene and reported release of CO2 from the ring structure of DBT under aerobic conditions. This study suggests that a succession of microbial organisms is neccesary to degrade 3-hydroxy-2-formylbenzothiophene further. Pseudomonas sp. C18 can metabolize dibenzothiophene, naphthalene and phenanthrene by a single pathway ([http://www.ncbi.nlm.nih.gov/pubmed/8226631|Denome et al., 1993]). The names of the enzymes in the pathway are not given, only the DOX operon which encodes them in its 9 open reading frames (ABDEFGHIJ). The pathway is very similar to the one of naphthalene and the enzymes have high sequence identity with the naphthalene enzymes, thus the corresponding names have been used for the enzymes. Naphthalene dioxygenase, the enzyme which initiates this pathway, is used in a biotechnological process to synthesize the blue jean dye indigo. This versatile enzyme has many other catalytic abilities, which are documented in a table of the Reactions of Naphthalene 1,2-Dioxygenase. This pathway can be contrasted to the Dibenzothiophene Desulfurization Pathway, which retains the full fuel value of the compound while eliminating the sulfur.